Pathway figure: Can Schlafen 11 Help to Stratify Ovarian Cancer Patients Treated with DNA-Damaging Agents?
Paper: Can Schlafen 11 Help to Stratify Ovarian Cancer Patients Treated with DNA-Damaging Agents?. Marketa Bednarikova, et al. Cancers (Basel). 2022 May;14(10):2353. PMC9139752, F1
Text mining of the figure suggests these Homo sapiens genes: ATR, SLFN11, EZH2

Caption: Upon replication stress caused by various types of DDA, SLFN11-proficient cells undergo an enforced G1/S arrest ultimately resulting in cell death (B). On the contrary, SLFN11-deficient cells reliant on the ATR/CHK1 pathway re-enter the cell cycle, slowly progress through the S-phase, and following DNA repair can survive (A). SLFN11 expression can be reactivated by the inhibitors of epigenetic modulators, such as DNA methyltransferase (DNMT), histone deacetylase (HDAC), or EZH2 inhibitors. Resistance of SLFN11-deficient cells can be overcome by combination with ATR/CHK1/WEE1 inhibitors.
